A biochemical reaction

Equation
2-Hydroxy-6-oxo-octa-2,4-dienoate + H2O <=> 2-Hydroxy-2,4-pentadienoate + Propanoate

Compounds
* H2O (C00001, H2O)
* Propanoate (C00163, C3H6O2)
* 2-Hydroxy-2,4-pentadienoate (C00596, C5H6O3)
* 2-Hydroxy-6-oxo-octa-2,4-dienoate (C07123, C8H10O4)

Substrate-product pairs
* Propanoate / 2-Hydroxy-6-oxo-octa-2,4-dienoate (RC00752)
* 2-Hydroxy-2,4-pentadienoate / 2-Hydroxy-6-oxo-octa-2,4-dienoate (RC00753)

Pathways
* Ethylbenzene degradation (map00642)
* Metabolic pathways (map01100)
* Microbial metabolism in diverse environments (map01120)
* Degradation of aromatic compounds (map01220)

This reaction is 2-hydroxy-6-oxo-octa-2,4-dienoate acylhydrolase.
KEGG reaction R05366

Enzymes
* (EC 3.7.1.-)

Orthologs
* 2-hydroxy-6-oxo-octa-2,4-dienoate hydrolase (etbD, K18092)

Comment
* EtbD1, EtbD2
